Compound: Staphidine
KEGG compound C08712

Properties:
Formula: C42H58N2O
Exact mass: 606.4549
Mol weight: 606.92

Classification:
Phytochemical compounds > Alkaloids > Alkaloids derived by amination reactions > Terpenoid alkaloids

Cross-references:
CAS: 59588-15-7
PubChem: 10905
KNApSAcK: C00001668
NIKKAJI: J2.766.757K
